Curated chemical-gene interactions, Comparative Toxicogenomics Database
Organism: Danio rerio

Interactions in context:
- the compound promotes the reaction [Alloxan results in increased expression of INS mRNA] (PMID 36089001)
- the compound inhibits the reaction [Alloxan results in increased expression of PCK1 mRNA] (PMID 36089001)

Effects on cell and tissue processes:
- the compound inhibits the reaction [Alloxan results in increased apoptotic process], in Insulin-Secreting Cells (PMID 36089001)
- the compound inhibits the reaction [[Alloxan affects glucose metabolic process] which results in increased abundance of Glucose], in Embryo, Nonmammalian (PMID 36089001)
- nimbin analog inhibits the reaction [the compound inhibits the reaction [[Alloxan affects glucose metabolic process] which results in increased abundance of Glucose]], in Embryo, Nonmammalian (PMID 36089001)
- the compound inhibits the reaction [[Alloxan affects glutathione metabolic process] which results in increased abundance of Glutathione], in Insulin-Secreting Cells (PMID 36089001)
- the compound inhibits the reaction [Alloxan results in increased lipid oxidation], in Insulin-Secreting Cells (PMID 36089001)
- the compound inhibits the reaction [[Alloxan affects reactive oxygen species metabolic process] which results in increased abundance of Reactive Oxygen Species], in Insulin-Secreting Cells (PMID 36089001)
- the compound inhibits the reaction [[Alloxan affects superoxide metabolic process] which results in increased abundance of Superoxides], in Insulin-Secreting Cells, Intracellular Space (PMID 36089001)

Compound: glimepiride (MeSH C057619)
